MNXR157847: Glycine betaine CoA thioesterase

Reaction: Glycine betaine coenzyme A + H2O = glycine betaine + CoA
Not balanced or not checked.
Compounds:
- Glycine betaine coenzyme A (MNXM1093064; biggM:glybcoa)
- H2O (WATER; mnx:WATER), H2O, charge 0, SMILES [H]O[H]
- glycine betaine (MNXM289; chebi:17750), C5H11NO2, charge 0, SMILES C[N+](C)(C)CC(=O)[O-]
- CoA (MNXM727276; chebi:57287), C21H32N7O16P3S, charge -4, SMILES CC(C)(COP(=O)([O-])OP(=O)([O-])OC[C@H]1O[C@@H](N2C=NC3=C2N=CN=C3N)[C@H](O)[C@@H]1OP(=O)([O-])[O-])[C@@H](O)C(=O)NCCC(=O)NCCS

The same reaction in each source database:
- BiGG GLYBCOAT (Glycine betaine CoA thioesterase): Coenzyme A + Glycine betaine + H+ = H2O H2O + Glycine betaine coenzyme A
